Organism: Homo sapiens
Source: DisGeNet, disease

Members (67):
ABCC2, ANK3, AQP4, ATP2A2, BDNF, BECN1, CASP1, CASP3, CASP8, CAT, CCL2, CCL3, CCR10, CCR2, CCR3, CCR7, CCR8, CCR9, CD40, CDH2, CNR1, CRH, DMD, EIF2AK2, EIF2AK3, EIF2S1, EPO, FOS, GAP43, GDNF, GRIA2, GRM1, GRM5, HMOX1, HSPB1, IL1RN, JUN, JUNB, JUND, KCNK5, KCNMA1, LAMP2, MEF2C, NGF, NOS1, NOS2, NTF3, NTRK2, NTRK3, PDXK
PNPO, PTGS2, PTK2B, RET, SCN8A, SLC12A5, SLC8A1, SLC8A3, SNTA1, SRC, SSTR1, SSTR2, SSTR3, SSTR4, SSTR5, TNF, VEGFA

Category: Status Epilepticus